A KEGG ortholog group

Functional classification
- KEGG Orthology (KO) > Brite Hierarchies > Protein families: signaling and cellular processes > Transporters
- Transporters > Other transporters > Pores ion channels

This ortholog is porin-like protein GalP.
KEGG ortholog K16517
Symbol: galP

Cross-references
- TC: 1.B.25

References
- Nogales J et al. Unravelling the gallic acid degradation pathway in bacteria: the gal cluster from Pseudomonas putida. Mol Microbiol 79:359-74 (2011) PMID:21219457
